Relations of Homo sapiens PRAL in Comparative Toxicogenomics Database, through Pathway Commons

PRAL is affected by S-(1,2-dichlorovinyl)-L-cysteine [PMID 35811015]; lipopolysaccharide [PMID 35811015].